L-histidine biosynthesis in Micrococcus luteus (strain ATCC 4698 / DSM 20030 / JCM 1464 / CCM 169 / CCUG 5858 / IAM 1056 / NBRC 3333 / NCIMB 9278 / NCTC 2665 / VKM Ac-2230) (Micrococcus lysodeikticus)

Class: Amino-acid biosynthesis

Sub-pathway: L-histidine from 5-phospho-alpha-D-ribose 1-diphosphate
Step 1 of 9: ATP phosphoribosyltransferase, gene hisG (Mlut_10900), UniProt C5CBK0, EC 2.4.2.17
  1-(5-phospho-beta-D-ribosyl)-ATP + diphosphate = 5-phospho-alpha-D-ribose 1-diphosphate + ATP [RHEA:18473]
  Cofactors: Mg(2+)
  Regulation: Feedback inhibited by histidine.
  Location: Cytoplasm
  Evidence for the pathway: by sequence model
Step 2 of 9: Phosphoribosyl-ATP pyrophosphatase, gene hisE (Mlut_10890), UniProt C5CBJ9, EC 3.6.1.31
  1-(5-phospho-beta-D-ribosyl)-ATP + H2O = 1-(5-phospho-beta-D-ribosyl)-5'-AMP + diphosphate + H(+) [RHEA:22828]
  Location: Cytoplasm
  Evidence for the pathway: by sequence model
Step 3 of 9: Phosphoribosyl-AMP cyclohydrolase, gene hisI (Mlut_10920), UniProt C5CBK2, EC 3.5.4.19
  1-(5-phospho-beta-D-ribosyl)-5'-AMP + H2O = 1-(5-phospho-beta-D-ribosyl)-5-[(5-phospho-beta-D-ribosylamino)methylideneamino]imidazole-4-carboxamide [RHEA:20049]
  Cofactors: Mg(2+), Zn(2+)
  Location: Cytoplasm
  Evidence for the pathway: by sequence model
Step 5 of 9: Imidazole glycerol phosphate synthase subunit HisF, gene hisF (Mlut_10910), UniProt C5CBK1, EC 4.3.2.10
  5-[(5-phospho-1-deoxy-D-ribulos-1-ylimino)methylamino]-1-(5-phospho-beta-D-ribosyl)imidazole-4-carboxamide + L-glutamine = D-erythro-1-(imidazol-4-yl)glycerol 3-phosphate + 5-amino-1-(5-phospho-beta-D-ribosyl)imidazole-4-carboxamide + L-glutamate + H(+) [RHEA:24793]
  Location: Cytoplasm
  Function: IGPS catalyzes the conversion of PRFAR and glutamine to IGP, AICAR and glutamate. The HisF subunit catalyzes the cyclization activity that produces IGP and AICAR from PRFAR using the ammonia provided by the HisH subunit.
  Evidence for the pathway: by sequence model
